T-box(Met) regulon
Bacillus pumilus SAFR-032, RegPrecise 3

Biological process: Amino acid metabolism
Effector: Met-tRNA
Regulator family: RF00230
Regulog: T-box(Met) - Bacillales
Regulator type: RNA regulatory element
Size: 4 genes in 1 operons
Method: comparative genomics reconstruction; positions are relative to the first gene's start codon

Regulated operons:
Operon BPUM_3680-mtsA-mtsB-mtsC
  Element: TAAACAGGCAATGAC... at -382 (score 110.2)
  BPUM_3680: Hypothetical protein
  mtsA (BPUM_3679): Substrate-specific component MtsA of methionine-regulated ECF transporter
  mtsB (BPUM_3678): Duplicated ATPase component MtsB of energizing module of methionine-regulated ECF transporter
  mtsC (BPUM_3677): Transmembrane component MtsC of energizing module of methionine-regulated ECF transporter
